Relations of Homo sapiens HPR in Comparative Toxicogenomics Database, through Pathway Commons
Gene-to-gene relations here were derived automatically, often by joining two papers through a shared chemical. They need not mean that one gene acts on the other.

HPR has its expression controlled by PPARA [PMID 19710929].
HPR has its state changed by ABCG2 [PMID 23896426, 37660740]; ATOX1 [PMID 23896426, 32278528]; ATP7A [PMID 11350187, 14985339, 15467011, 15923132, 21336677, 23345593 and 5 more]; ATP7B [PMID 16549536, 23896426, 24368744, 24522273, 32278528]; CA1 [PMID 23720494, 23896426]; CLDN3 [PMID 23053666, 23896426]; CLDN4 [PMID 23053666, 23896426]; EGF [PMID 1502195, 23896426]; ESR1 [PMID 23896426, 31689473]; GCLC [PMID 23896426]; HSPA1B [PMID 16513158, 23896426]; IFNA1 [PMID 16005709, 23896426]; IFNA13 [PMID 16005709, 23896426]; IFNG [PMID 19306086, 23896426]; IL1A [PMID 1502195, 9278552, 23896426]; IL1B [PMID 1502195, 23896426]; IL6 [PMID 16513158, 20471814, 21333594, 23896426]; LEP [PMID 10965932, 23896426]; MCOLN1 [PMID 20864526, 23896426]; MIR182 [PMID 22045813, 23896426]; MIR183 [PMID 22045813, 23896426]; MIR96 [PMID 22045813, 23896426]; MT1A [PMID 22995156, 23896426]; MT2A [PMID 20303360, 21328412, 23896426]; MTHFR [PMID 23896426, 24583748].
HPR has its state changed by NBDY [PMID 23720494, 23896426]; NGB [PMID 19154338, 23896426]; PPCDC [PMID 23720494, 23896426]; PSEN1 [PMID 21239495, 23896426]; SCO1 [PMID 21563821, 23896426]; SCO2 [PMID 21563821, 23345593, 23896426]; SELENBP1 [PMID 23720494, 23896426]; SLC11A2 [PMID 12388109, 19306086, 22562489, 23896426, 28904291]; SLC30A1 [PMID 18615482, 23896426]; SLC30A2 [PMID 17065149, 17126599, 17349999, 19494234, 19496757, 23896426]; SLC30A3 [PMID 17349999, 23896426]; SLC30A5 [PMID 17234632, 23896426]; SLC30A8 [PMID 16984975, 23896426]; SLC31A1 [PMID 23896426, 25594011, 32278528]; SLC31A2 [PMID 23896426, 24522273]; SLC39A1 [PMID 11301334, 12888280, 14525987, 15322118, 17126599, 23896426 and 1 more]; SLC39A14 [PMID 23896426, 28904291]; SLC39A4 [PMID 12801924, 14709598, 15322118, 17126599, 17202136, 23896426]; SLC39A6 [PMID 12839489, 17126599, 18272141, 23896426]; SLC39A8 [PMID 18390834, 22345571, 23896426, 26102734, 34822840]; SLC47A1 [PMID 23896426, 27871888]; SLC47A2 [PMID 23896426, 27871888]; SLC8A1 [PMID 10329968, 23896426]; SMIM1 [PMID 23720494, 23896426]; TNF [PMID 7532385, 16513158, 19306086, 22345571, 23896426].
HPR has its state changed by TRPM7 [PMID 23896426, 30770447, 32080757]; TRPV5 [PMID 23896426, 23968883]; TRPV6 [PMID 21146870, 23896426, 23968883].
HPR is affected by 2,3,7,8-tetrachlorodibenzodioxine [PMID 20106945, 21632981]; CGP 52608 [PMID 28238834]; Copper; O-methyleugenol [PMID 32234424]; Zinc deficiency; aflatoxin B1 [PMID 20106945, 21641981, 27153756, 30157460]; azathioprine [PMID 22623647]; benzo[a]pyrene [PMID 21632981, 27901495, 32234424]; bisphenol A [PMID 30903817]; cadmium atom; copper(II) sulfate [PMID 19549813]; cyclosporin A [PMID 20106945, 27989131, 30008028]; dexamethasone [PMID 25047013]; dicrotophos [PMID 28302478]; doxorubicin [PMID 29803840]; methotrexate [PMID 24449571]; nickel atom; ochratoxin A [PMID 30008028]; paracetamol [PMID 30008028]; pentanal [PMID 26079696]; perfluorononanoic acid [PMID 32588087]; pirinixic acid [PMID 19710929]; potassium bromate [PMID 30008028]; quercetin [PMID 21632981]; sodium arsenite [PMID 29301061].
HPR is affected by sulforaphane [PMID 26833863]; urethane [PMID 28818685]; valproic acid [PMID 29154799].
HPR is in a complex with RORA.